Reaction: D-mannitol (MNXM1104590) + Protein N(pi)-phospho-L-histidine (MNXM90093) = 2 H(+) (MNXM1) + Protein histidine (MNXM3704) + D-mannitol 1-phosphate (MNXM90126)
Mass and charge balanced.

The same reaction in each source database:
- KEGG: Protein N(pi)-phospho-L-histidine + Mannitol <=> Protein histidine + D-Mannitol 1-phosphate
- ModelSEED: D-Mannitol + Protein N-pros-phosphohistidine = Protein histidine + D-mannitol, 1-(dihydrogenphosphate)

Names: protein-N(pi)-phosphohistidine:mannitol 1-phosphotransferase; Protein-N(pai)-phosphohistidine:sugar N(pai)-phosphotransferase; R02704; protein-N(pi)-phosphohistidine--D-mannitol phosphotransferase
EC numbers: 2.7.1.197 (protein-N(pi)-phosphohistidine--D-mannitol phosphotransferase); 2.7.1.69 (Transferred entry: 2.7.1.191, 2.7.1.192, 2.7.1.193, 2.7.1.194, 2.7.1.195, 2.7.1.196, 2.7.1.197, 2.7.1.198, 2.7.1.199, 2.7.1.200, 2.7.1.201, 2.7.1.202, 2.7.1.203, 2.7.1.204, 2.7.1.205, 2.7.1.206, 2.7.1.207 and 2.7.1.208)
Source identifiers: KEGG R02704, ModelSEED rxn06224
MetaNetX MNXR107678
